gomesin
Rattus norvegicus, Comparative Toxicogenomics Database, MeSH C415987

Effects on cell and tissue processes:
- gomesin results in increased calcium-mediated signaling, in PC12 Cells (PMID 20433817)
- Nimodipine inhibits the reaction [gomesin results in increased calcium-mediated signaling], in PC12 Cells (PMID 20433817)
- gomesin results in increased cell death, in PC12 Cells (PMID 20433817)
- Nimodipine inhibits the reaction [gomesin results in increased cell death], in PC12 Cells (PMID 20433817)
